CXCL9 (Homo sapiens): relations recorded in NCI Pathway Interaction Database
The pairs below are inferred automatically from reactions and complexes. Any citations are for those, not for the pair itself.

CXCL9 catalyses a step that precedes the step catalysed by SLC24A1 [PMID 1313429, 1708307, 3919143, 7683662, 7750573, 8125934 and 34 more]; SLC24A2 [PMID 1313429, 1708307, 3919143, 7683662, 7750573, 8125934 and 34 more].